NascB, Cytochrome P450 (MITE MITE0000429; uniprot UPI000A3766A8, genpept AWF71596.1)

Organism: Streptomyces sp.
Cluster: naseseazine C, C3-aryl pyrroloindolines (MIBiG BGC0001948)
Cofactors: Heme, Fe
NascB catalyzes a radical cascade reaction to form intramolecular and intermolecular carbon-carbon bonds with both regio- and stereo-specificity

Reaction 1: oxidation, other. NascB catalyzes oxidative dimerization of two molecules of cyclo-(l-tryptophan-l-proline), resulting in simultaneous pyrroloindoline ring formation and C3–C5′ carbon–carbon bond formation to produce naseseazine C.
  O=C1NC(Cc2c[nH]c3ccccc23)C(=O)N2CCCC12.O=C1NC(Cc2c[nH]c3ccccc23)C(=O)N2CCCC12 => O=C1NC(Cc2c[nH]c3ccc(C45CC6C(=O)N7CCCC7C(=O)N6C4Nc4ccccc45)cc23)C(=O)N2CCCC12 (NascB also converts the synthetic cyclo-(l-tryptophan-l-proline) into naseseazine C and has relaxed substrate specificity.)
  reaction SMARTS: [#6:1]1-[#6:11]-[#7:10]2-[#6:3](-[#6:4](-[#7:6]-[#6:7](-[#6:12]-[#6:13]3:[#6:17]4:[#6:18]:[#6:19]:[#6:20]:[#6:21]:[#6:16]:4:[#7:15]:[#6:14]:3)-[#6:8]-2=[#8:9])=[#8:5])-[#6:2]-1.[#6:22]1:[#6:27]:[#6:26]:[#6:25]2:[#7:28]:[#6:29]:[#6:30](-[#6:31]-[#6:32]3-[#7:42]-[#6:40](=[#8:41])-[#6:39]4-[#7:35](-[#6:36]-[#6:37]-[#6:38]-4)-[#6:33]-3=[#8:34]):[#6:24]:2:[#6:23]:1>>[#6:37]1-[#6:36]-[#7:35]2-[#6:39](-[#6:40](-[#7:42]3-[#6:29]4-[#7:28]-[#6:25]5:[#6:24](-[#6:30]-4(-[#6:19]4:[#6:20]:[#6:21]:[#6:16]6:[#7:15]:[#6:14]:[#6:13](-[#6:12]-[#6:7]7-[#7:6]-[#6:4](=[#8:5])-[#6:3]8-[#7:10](-[#6:11]-[#6:1]-[#6:2]-8)-[#6:8]-7=[#8:9]):[#6:17]:6:[#6:18]:4)-[#6:31]-[#6:32]-3-[#6:33]-2=[#8:34]):[#6:23]:[#6:22]:[#6:27]:[#6:26]:5)=[#8:41])-[#6:38]-1
  evidence: Heterologous expression, In vitro assay; doi:10.1038/s41467-018-06528-z

References: doi:10.1038/s41467-018-06528-z